Ortholog: Bacillus phage HNH endonuclease
KEGG ortholog K27459

Functional classification:
* KEGG Orthology (KO) > Not Included in Pathway or Brite > Unclassified: genetic information processing > Viral proteins
